Possible Homo sapiens genes, matched automatically to the figure's text: RELA, REL, NFKB2, TIPARP, RELB, NFKB1

Caption: T. cruzi infection elicits generation of superoxide (O2•−) through activation of NADPH oxidase in phagocytic cells. T. cruzi invasion of other cells elicits intracellular Ca+2 flux affecting mitochondrial membrane potential and results in increased leakage of electrons from the electron transport chain to molecular oxygen and formation of O2•− and other reactive oxygen species (ROS). Two pathways of ROS signaling of the NFκB pathway are envisioned. One, ROS directly promotes phosphorylation and transport of p65 (RelA) and p50 to nucleus, assembly of transcription complex, and expression of proinflammatory cytokines (e.g. IL-1β, TNF-α). Two, ROS-mediated oxidation of DNA may signal activation of poly (ADP-ribose) polymerase (PARP-1). PARP-1 cleaves NAD+ to form ADP-ribose and polymerizes the latter onto nuclear acceptor proteins (e.g. histones), transcription factors, and PARP itself, and contributes to DNA repair and genomic stability. Binding of poly ADP-ribose (PAR) molecules activates NF-κB transcription complex and inflammatory cytokine gene expression. The feed-back loop of ROS generation and cytokine gene expression contribute to persistence of inflammatory responses and oxidative damage, and progressive evolution of cardiomyopathy in Chagas disease.
Paper: Current Understanding of Immunity to Trypanosoma cruzi Infection and Pathogenesis of Chagas Disease. Fabiana S. Machado, et al. Semin Immunopathol. ;34(6):753-770. PMC3498515, Fig. 3
Pathway figure: Current Understanding of Immunity to Trypanosoma cruzi Infection and Pathogenesis of Chagas Disease
